Curated chemical-gene interactions, Comparative Toxicogenomics Database
Organism: Homo sapiens

The compound results in increased expression of mRNA:
- BAD, BAX, CDKN1A, CDKN1B, FOXO3, FOXO4 (PMID 32802093)

The compound results in decreased expression of mRNA:
- ATG10, ATG7, CDC25A, CDC25B, MYC (PMID 32802093)

Effects on cell and tissue processes:
- the compound results in increased apoptotic process, in Bone Marrow Cells, Cell Line, Tumor (PMID 32802093)
- the compound promotes the reaction [[rucaparib co-treated with CPI-0610] results in decreased cell population proliferation], in Ovary, Cell Line, Tumor (PMID 32927276)
- the compound results in decreased cell population proliferation, in Bone Marrow Cells, Cell Line, Tumor (PMID 32802093)
- [the compound results in decreased DNA biosynthetic process] which results in decreased cell population proliferation, in Bone Marrow Cells, Cell Line, Tumor (PMID 32802093)
- the compound promotes the reaction [CPI-0610 results in decreased cellular metabolic process], in Ovary, Cell Line, Tumor (PMID 32927276)
- the compound promotes the reaction [rucaparib results in decreased cellular metabolic process], in Ovary, Cell Line, Tumor (PMID 32927276)
- the compound results in decreased cellular metabolic process, in Bone Marrow Cells, Cell Line, Tumor (PMID 32802093)
- 5-(4-ethylbenzylidene)-2-thioxothiazolidin-4-one promotes the reaction [the compound results in decreased cellular metabolic process], in Bone Marrow Cells, Cell Line, Tumor (PMID 32802093)
- Arsenic Trioxide promotes the reaction [the compound results in decreased cellular metabolic process], in Bone Marrow Cells, Cell Line, Tumor (PMID 32802093)
- Chloroquine promotes the reaction [the compound results in decreased cellular metabolic process], in Bone Marrow Cells, Cell Line, Tumor (PMID 32802093)
- idelalisib promotes the reaction [the compound results in decreased cellular metabolic process], in Bone Marrow Cells, Cell Line, Tumor (PMID 32802093)
- the compound results in decreased DNA biosynthetic process, in Bone Marrow Cells, Cell Line, Tumor (PMID 32802093)
- the compound affects mitotic cell cycle, in Bone Marrow Cells, Cell Line, Tumor (PMID 32802093)
- [the compound affects mitotic cell cycle] which results in decreased mitotic S phase, in Bone Marrow Cells, Cell Line, Tumor (PMID 32802093)
- [the compound affects mitotic cell cycle] which results in increased mitotic G1 phase, in Bone Marrow Cells, Cell Line, Tumor (PMID 32802093)

Compound: 4-(2,6-dichlorobenzoylamino)-1H-pyrazole-3-carboxylic acid piperidin-4-ylamide (MeSH C531230)
